A KEGG ortholog group

## Functional classification
  KEGG Orthology (KO) > Brite Hierarchies > Protein families: genetic information processing > Ribosome biogenesis
  KEGG Orthology (KO) > Brite Hierarchies > Protein families: genetic information processing > Chromosome and associated proteins
  Enzymes > 1. Oxidoreductases > 1.14  Acting on paired donors, with incorporation or reduction of molecular oxygen > 1.14.11  With 2-oxoglutarate as one donor, and incorporation of one atom of oxygen into each donor > 1.14.11.66  [histone H3]-trimethyl-L-lysine9 demethylase
  Enzymes > 1. Oxidoreductases > 1.14  Acting on paired donors, with incorporation or reduction of molecular oxygen > 1.14.11  With 2-oxoglutarate as one donor, and incorporation of one atom of oxygen into each donor > 1.14.11.79  protein-L-histidine (3S)-3-hydroxylase
  Ribosome biogenesis > Eukaryotic type > Pre-60S particles > Other pre-60S particles
  Chromosome and associated proteins > Eukaryotic type > Histone modification proteins > Histone demethylases

The ortholog described above: protein-L-histidine (3S)-3-hydroxylase / [histone H3]-trimethyl-L-lysine9 demethylase
KEGG ortholog K21760
Symbol: RIOX2, MINA
EC: 1.14.11.79, 1.14.11.66

## Genes in model organisms
  Homo sapiens (human): RIOX2
  Mus musculus (house mouse): Riox2
  Rattus norvegicus (rat): Riox2
  Danio rerio (zebrafish): riox2

## References
  Tsuneoka M et al. A novel myc target gene, mina53, that is involved in cell proliferation. J Biol Chem 277:35450-9 (2002) doi:10.1074/jbc.M204458200
  Ge W et al. Oxygenase-catalyzed ribosome hydroxylation occurs in prokaryotes and humans. Nat Chem Biol 8:960-2 (2012) doi:10.1038/nchembio.1093
  Lu Y et al. Lung cancer-associated JmjC domain protein mdig suppresses formation of tri-methyl lysine 9 of histone H3. Cell Cycle 8:2101-9 (2009) doi:10.4161/cc.8.13.8927
